Possible Homo sapiens genes, matched automatically to the figure's text: AN, SRC, RHO

Caption: Model illustrating the dynamic overlapping phases of early events of KSHV infection in endothelial and fibroblast cells and KSHV-induced signal pathways and their role in infection. In phase 1, KSHV infection is initiated by binding to the cell surface via interactions with heparan sulfate (HS) followed by temporal interactions with αVβ5, α3β1, and αVβ3 integrins and xCT (CD98) molecules which overlap with the induction of host cell preexisting signal molecules (phase 2) that play roles in actin remodeling, the formation of endocytic vesicles, virus entry, movement in the cytoplasm, delivery into the nucleus, and viral and host gene expression. KSHV interactions with cell surface integrins leads to autophosphorylation of FAK at tyrosine 397, which creates a binding site for the SH2 domain of Src family kinases and leads to the subsequent phosphorylation of PI3-K and Rho GTPases. FAK, Src, PI-3K, and Rho GTPases play roles in KSHV entry. In the absence of FAK, Pyk2 is induced to compensate for the function of FAK. In phase 3, overlapping with phase 2, the virus enters the cells by endocytosis, and in phase 4, viral capsid/tegument moves in the cytoplasm. RhoA activates Dia2, which in turn augments Src activation, all of which are probably essential for the formation of endocytic vesicles and their movement in the cytoplasm. Capsid is released from the endocytic vesicles via fusion of the viral envelope with the endocytic vesicles. The role of signal pathways in the acidification of endosomes and changes in viral envelope architecture are poorly understood. RhoA GTPase facilitates the transport of capsid toward the nucleus by inducing MT stabilization and regulating MT dynamics via Dia2. The endocytic vesicles with virus or released capsid/tegument complexes bind to dynein motor components, transported along the MT to reach the nuclear vicinity, and deliver the viral DNA into the nucleus. RhoA GTPases facilitate the transport of the capsid toward the nucleus by inducing microtubule stabilization and regulating microtubule dynamics. KSHV-induced ERK and NF-κB play roles in the modulation of both viral and host gene expression and to overcome the host restriction on transcription. Nuclear delivery of the KSHV genome into the infected cell nucleus is followed by simultaneous induction of viral gene expression (phase 6a) and host gene expression (phase 6b). The overlapping viral gene-induced host cell gene expression may exert an influence on subsequent viral and host gene expression. These studies demonstrate that KSHV interactions with host cell receptors play vital roles in manipulating the host cell signaling pathway to create a conducive intracellular environment for the establishment of a successful infection. The arrows indicate the stage of KSHV infection in which the induced signal pathways are shown to play roles.
Paper: Early Events in Kaposi's Sarcoma-Associated Herpesvirus Infection of Target Cells  . Bala Chandran. J Virol. 2010 Mar;84(5):2188-2199. PMC2820927, F3
Pathway figure: Model illustrating the dynamic overlapping phases of early events of KSHV infection in endothelial and fibroblast cells and KSHV-induced signal pathways and their role in infection
